CTSV (Homo sapiens): relations recorded in Comparative Toxicogenomics Database
Pathway Commons computed the links between genes from records about chemicals. Many just mean that two genes share a chemical or a treatment in the cited papers.

CTSV has its expression controlled by NOG [PMID 27188386].
CTSV is affected by 17beta-estradiol [PMID 19167446, 20660070]; 2-methylcholine [PMID 21179406]; 5-aza-2'-deoxycytidine [PMID 18636205]; CGP 52608 [PMID 28238834]; Lactic Acid [PMID 30851411]; N(alpha)-methyl-L-tryptophan [PMID 31054353]; Resveratrol [PMID 19167446]; all-trans-retinoic acid [PMID 21934132]; benzo[a]pyrene [PMID 27901495, 30157460]; beryllium sulfate [PMID 16314022]; beta-naphthoflavone [PMID 32858204]; bis(2-ethylhexyl) phthalate [PMID 31163220]; bisphenol A [PMID 31601247]; butanal [PMID 26079696]; calcitriol [PMID 21592394]; cisplatin [PMID 27392435]; cobalt dichloride [PMID 22941251]; copper(II) oxide [PMID 22077320]; coumestrol [PMID 19167446]; cyclosporin A [PMID 25562108, 27989131]; dicrotophos [PMID 28302478]; dorsomorphin [PMID 27188386]; entinostat [PMID 26272509, 27188386]; ethyl methanesulfonate [PMID 23649840]; folic acid [PMID 21867686].
CTSV is affected by formaldehyde [PMID 23649840]; menadione [PMID 20044591]; mercury dibromide [PMID 26272509, 27188386]; methyl methanesulfonate [PMID 23649840]; panobinostat [PMID 27188386]; paracetamol [PMID 22230336]; phenylmercury acetate [PMID 26272509, 27188386]; progesterone [PMID 20660070]; sodium arsenite [PMID 19590694, 28595984, 29319823, 34032870]; sunitinib [PMID 31533062]; testosterone [PMID 21592394]; trichostatin A [PMID 24935251, 26272509, 27188386, 28542535]; valproic acid [PMID 19101580, 23179753, 24383497, 24935251, 25192806, 26272509 and 3 more].
CTSV is in a complex with RORA.